MNXR120194: alcohol-forming fatty acyl-CoA reductase (NADPH)

Reaction: tetradecanoyl-CoA + 2 H(+) + 2 NADPH = tetradecan-1-ol + 2 NADP(+) + CoA
Mass and charge balanced.
Compounds:
- tetradecanoyl-CoA (MNXM1104283; chebi:57385), C35H58N7O17P3S, charge -4, SMILES CCCCCCCCCCCCCC(=O)SCCNC(=O)CCNC(=O)[C@H](O)C(C)(C)COP(=O)([O-])OP(=O)([O-])OC[C@H]1O[C@@H](N2C=NC3=C2N=CN=C3N)[C@H](O)[C@@H]1OP(=O)([O-])[O-]
- H(+) (MNXM1; mnx:PROTON), H, charge 1, SMILES [H+]
- NADPH (MNXM738702; chebi:57783), C21H26N7O17P3, charge -4, SMILES NC(=O)C1=CN([C@@H]2O[C@H](COP(=O)([O-])OP(=O)([O-])OC[C@H]3O[C@@H](N4C=NC5=C4N=CN=C5N)[C@H](OP(=O)([O-])[O-])[C@@H]3O)[C@@H](O)[C@H]2O)C=CC1
- tetradecan-1-ol (MNXM33011; chebi:77417), C14H30O, charge 0, SMILES CCCCCCCCCCCCCCO
- NADP(+) (MNXM5; chebi:58349), C21H25N7O17P3, charge -3, SMILES NC(=O)C1=CC=C[N+]([C@@H]2O[C@H](COP(=O)([O-])OP(=O)([O-])OC[C@H]3O[C@@H](N4C=NC5=C4N=CN=C5N)[C@H](OP(=O)([O-])[O-])[C@@H]3O)[C@@H](O)[C@H]2O)=C1
- CoA (MNXM727276; chebi:57287), C21H32N7O16P3S, charge -4, SMILES CC(C)(COP(=O)([O-])OP(=O)([O-])OC[C@H]1O[C@@H](N2C=NC3=C2N=CN=C3N)[C@H](O)[C@@H]1OP(=O)([O-])[O-])[C@@H](O)C(=O)NCCC(=O)NCCS
EC numbers: 1.2.1.84 (alcohol-forming fatty acyl-CoA reductase (NADPH))

The same reaction in each source database:
- MetaCyc RXN-16562: myristoyl-CoA + 2 NADPH + 2 H+ => tetradecan-1-ol + coenzyme A + 2 NADP+
- ModelSEED rxn41284: 2 NADPH + 2 H+ + Myristoyl-CoA = 2 NADP + CoA + 1-tetradecanol
